Strasen2018 - TGFb SMAD Signalling Class 5 (BioModels BIOMD0000001002)

Organism: Homo sapiens
Publication: PMID 29371237
Annotated as: GO:0007179, GO:0038105

simulating class 5 signalling

Compartments: cyt (size 2) NCIT:C13226; nuc (size 1) NCIT:C13197

Species
- TGFb_TGFR1_surface [cyt]: symbol TGFb_R1_surface; initial 43.0322; UniProt P01137 TGFB1; UniProt P36897 TGFBR1; NCIT:C13376; GO:0070021
- TGFb_TGFR2_surface [cyt]: symbol TGFb_R2_surface; initial 12.2484; UniProt P01137 TGFB1; UniProt P37173 TGFBR2; NCIT:C13376; GO:0070021
- TGFb_TGFR1_endo [cyt]: symbol TGFb_R1_endo; initial 26.7136; UniProt P01137 TGFB1; UniProt P36897 TGFBR1; GO:0070021; GO:0016197
- TGFb_TGFR2_endo [cyt]: symbol TGFb_R2_endo; initial 42.1012; UniProt P37173 TGFBR2; UniProt P01137 TGFB1; GO:0016197; GO:0070021
- TGFb [cyt]: initial 100; UniProt P01137 TGFB1
- TGFb_In [cyt]: initial 0; UniProt P01137 TGFB1; GO:0016197
- Active_TGFR2 [cyt]: symbol Active_R2; initial 0; UniProt P37173 TGFBR2; NCIT:C45329
- Active_TGFb-TGFR1-TGFR2 [cyt]: symbol Active_Rec; initial 0; UniProt P01137 TGFB1; UniProt P37173 TGFBR2; UniProt P36897 TGFBR1; NCIT:C45329
- Active_TGFb-TGFR1-TGFR2_endo [cyt]: symbol Active_Rec_endo; initial 0; UniProt P37173 TGFBR2; UniProt P36897 TGFBR1; UniProt P01137 TGFB1; GO:0016197; NCIT:C45329
- Inactive_TGFb-TGFR1-TGFR2 [cyt]: symbol Inactive_Rec; initial 0; UniProt P01137 TGFB1; UniProt P36897 TGFBR1; UniProt P37173 TGFBR2; NCIT:C154407
- pSMAD2_c [cyt]: symbol pS2_c; initial 0; UniProt Q15796 SMAD2; NCIT:C13226; PR:000037070
- SMAD2_c [cyt]: symbol S2_c; initial 349.01; UniProt Q15796 SMAD2; NCIT:C13226
- SMAD4_c [cyt]: symbol S4_c; initial 270.375; UniProt Q13485 SMAD4; NCIT:C13226
- pSMAD2_pSMAD2_SMAD4_c [cyt]: symbol pS2_pS2_S4_c; initial 0; UniProt Q13485 SMAD4; UniProt Q15796 SMAD2; NCIT:C13226; PR:000037070
- pSMAD2_trimer_c [cyt]: symbol pS2_pS2_pS2_c; initial 0; UniProt Q15796 SMAD2; NCIT:C13226; PR:000037070; GO:0070206
- SMAD7_mRNA [cyt]: symbol Smad7mRNA; initial 0.030253; UniProt O15105 SMAD7
- SMAD7_mRNA1 [nuc]: symbol Smad7mRNA1; initial 0.196833; UniProt O15105 SMAD7
- SMAD7 [cyt]: symbol S7; initial 3.22452; UniProt O15105 SMAD7
- pSMAD2_n [nuc]: symbol pS2_n; initial 0; UniProt Q15796 SMAD2; NCIT:C13197; PR:000037070
- pSMAD2_pSMAD2_SMAD4_n [nuc]: symbol pS2_pS2_S4_n; initial 0; UniProt Q15796 SMAD2; UniProt Q13485 SMAD4; PR:000037070; NCIT:C13197
- pSMAD2_trimer_n [nuc]: symbol pS2_pS2_pS2_n; initial 0; UniProt Q15796 SMAD2; NCIT:C13197; PR:000037070
- SMAD2_n [nuc]: symbol S2_n; initial 88.9885; UniProt Q15796 SMAD2; NCIT:C13197
- SMAD4_n [nuc]: symbol S4_n; initial 44.5969; UniProt Q13485 SMAD4; NCIT:C13197

Reactions
1. reaction1: TGFb [cyt] => (nothing)
   modifier: TGFb_TGFR2_surface [cyt] (raises the rate)
   rate = cyt * Function_for_reaction1(TGFb, TGFb_R2_surface, k_medium, kf_R2_activation)
   NCIT:C20139
2. reaction2: TGFb_TGFR2_surface [cyt] => (nothing)
   modifier: TGFb [cyt] (raises the rate)
   rate = cyt * Function_for_reaction2(TGFb, TGFb_R2_surface, kf_R2_activation)
   GO:0001881
3. reaction3: (nothing) => Active_TGFR2 [cyt]
   modifiers: TGFb [cyt] (raises the rate), TGFb_TGFR2_surface [cyt] (raises the rate)
   rate = cyt * Function_for_reaction3(TGFb, TGFb_R2_surface, kf_R2_activation)
   NCIT:C40702
4. reaction4: Active_TGFR2 [cyt] => (nothing)
   rate = cyt * Function_for_reaction4(Active_R2, index_kb_R2, kf_R2_activation)
   GO:0032801
5. reaction5: (nothing) => TGFb_TGFR2_surface [cyt]
   modifier: Active_TGFR2 [cyt] (raises the rate)
   rate = cyt * Function_for_reaction5(Active_R2, index_kb_R2, kf_R2_activation)
   GO:0034394
6. reaction6: (nothing) => TGFb [cyt]
   modifier: Active_TGFR2 [cyt] (raises the rate)
   rate = cyt * Function_for_reaction6(Active_R2, index_kb_R2, k_medium, kf_R2_activation)
7. reaction7: TGFb_TGFR1_surface [cyt] + Active_TGFR2 [cyt] => Active_TGFb-TGFR1-TGFR2 [cyt]
   rate = cyt * kf_R1_activation * TGFb_R1_surface * Active_R2
8. reaction8: Active_TGFb-TGFR1-TGFR2 [cyt] => TGFb_TGFR1_surface [cyt] + Active_TGFR2 [cyt]
   rate = cyt * Function_for_reaction8(Active_Rec, index_kb_R1, kf_R1_activation)
9. reaction9: Active_TGFb-TGFR1-TGFR2_endo [cyt] => TGFb_TGFR1_endo [cyt] + TGFb_In [cyt]
   rate = cyt * kdeg_R2 * Active_Rec_endo
   GO:0001881
10. reaction10: Active_TGFb-TGFR1-TGFR2_endo [cyt] => TGFb_TGFR2_endo [cyt] + TGFb_In [cyt]
   rate = cyt * kdeg_R1 * Active_Rec_endo
   GO:0001881
11. reaction11: Active_TGFb-TGFR1-TGFR2_endo [cyt] => TGFb_TGFR1_endo [cyt] + TGFb_TGFR2_endo [cyt]
   rate = cyt * kin_deg_Ligand * Active_Rec_endo
   GO:0001881
12. reaction12: TGFb_TGFR1_endo [cyt] => (nothing)
   rate = cyt * kdeg_R1 * TGFb_R1_endo
13. reaction13: TGFb_TGFR2_endo [cyt] => (nothing)
   rate = cyt * kdeg_R2 * TGFb_R2_endo
14. reaction14: Active_TGFb-TGFR1-TGFR2 [cyt] + SMAD7 [cyt] => Inactive_TGFb-TGFR1-TGFR2 [cyt]
   rate = cyt * kf_Seq_S7_Rec * Active_Rec * S7
15. reaction15: Inactive_TGFb-TGFR1-TGFR2 [cyt] => Active_TGFb-TGFR1-TGFR2 [cyt] + SMAD7 [cyt]
   rate = cyt * Function_for_reaction15(Inactive_Rec, index_seq_kb, kf_Seq_S7_Rec)
   GO:0001881
16. reaction16: Inactive_TGFb-TGFR1-TGFR2 [cyt] => TGFb_TGFR1_endo [cyt] + TGFb_TGFR2_endo [cyt] + SMAD7 [cyt]
   rate = cyt * Function_for_reaction16(Inactive_Rec, index_induced_ligand_deg, kin_deg_Ligand)
   GO:0001881
17. reaction17: Inactive_TGFb-TGFR1-TGFR2 [cyt] => TGFb_TGFR1_endo [cyt] + TGFb_In [cyt] + SMAD7 [cyt]
   rate = cyt * Function_for_reaction17(Inactive_Rec, index_induced_R2_deg, kdeg_R2)
   GO:0001881
18. reaction18: TGFb_TGFR1_surface [cyt] => TGFb_TGFR1_endo [cyt]
   rate = cyt * k_in_R1_C5 * TGFb_R1_surface
   GO:0048227
19. reaction19: TGFb_TGFR2_surface [cyt] => TGFb_TGFR2_endo [cyt]
   rate = cyt * k_in_R2_C5 * TGFb_R2_surface
   GO:0048227
20. reaction20: TGFb_TGFR1_endo [cyt] => TGFb_TGFR1_surface [cyt]
   rate = cyt * Function_for_reaction20(TGFb_R1_endo, index_k_out_1_relative_speed_C5, k_in_R1_C5)
   GO:1990126
21. reaction21: TGFb_TGFR2_endo [cyt] => TGFb_TGFR2_surface [cyt]
   rate = cyt * Function_for_reaction21(TGFb_R2_endo, index_k_out_2_relative_speed_C5, k_in_R2_C5)
   GO:1990126
22. reaction22: Active_TGFb-TGFR1-TGFR2 [cyt] => Active_TGFb-TGFR1-TGFR2_endo [cyt]
   rate = cyt * Function_for_reaction22(Active_Rec, index_active_Rec_internalize_C5, k_in_R1_C5)
   GO:0048227
23. reaction23: Active_TGFb-TGFR1-TGFR2_endo [cyt] => TGFb_TGFR1_endo [cyt] + TGFb_TGFR2_endo [cyt] + TGFb_In [cyt]
   rate = cyt * k_disso_Active_Rec * Active_Rec_endo
   GO:0001881
24. reaction24: TGFb_In [cyt] => (nothing)
   rate = cyt * kin_deg_Ligand * TGFb_In
25. reaction25: TGFb [cyt] => (nothing)
   rate = cyt * kout_deg_Ligand_100pM * TGFb
26. reaction26: SMAD2_c [cyt] => pSMAD2_c [cyt]
   modifier: Active_TGFb-TGFR1-TGFR2_endo [cyt] (raises the rate)
   rate = cyt * Function_for_reaction26(Active_Rec_endo, S2_c, k_phosphorylation)
27. reaction27: 2 pSMAD2_c [cyt] + SMAD4_c [cyt] => pSMAD2_pSMAD2_SMAD4_c [cyt]
   rate = cyt * kf_trimmer * pS2_c^2 * S4_c
   GO:0070208
28. reaction28: pSMAD2_pSMAD2_SMAD4_c [cyt] => 2 pSMAD2_c [cyt] + SMAD4_c [cyt]
   rate = cyt * kb_trimmer * pS2_pS2_S4_c
29. reaction29: 2 pSMAD2_n [nuc] + SMAD4_n [nuc] => pSMAD2_pSMAD2_SMAD4_n [nuc]
   rate = nuc * kf_trimmer * pS2_n^2 * S4_n
   GO:0070208
30. reaction30: pSMAD2_pSMAD2_SMAD4_n [nuc] => 2 pSMAD2_n [nuc] + SMAD4_n [nuc]
   rate = nuc * kb_trimmer * pS2_pS2_S4_n
31. reaction31: 3 pSMAD2_c [cyt] => pSMAD2_trimer_c [cyt]
   rate = cyt * Function_for_reaction31_2(index_kf_homotrimer, kf_trimmer, pS2_c)
   GO:0070207
32. reaction32: pSMAD2_trimer_c [cyt] => 3 pSMAD2_c [cyt]
   rate = cyt * Function_for_reaction32_3(index_kb_homotrimer, kb_trimmer, pS2_pS2_pS2_c)
   GO:0070207
33. reaction33: 3 pSMAD2_n [nuc] => pSMAD2_trimer_n [nuc]
   rate = nuc * Function_for_reaction33_2(index_kf_homotrimer, kf_trimmer, pS2_n)
34. reaction34: pSMAD2_trimer_n [nuc] => 3 pSMAD2_n [nuc]
   rate = nuc * Function_for_reaction34_2(index_kb_homotrimer, kb_trimmer, pS2_pS2_pS2_n)
35. reaction35: SMAD2_c [cyt] => SMAD2_n [nuc]
   rate = Function_for_reaction35(S2_c, S2_import_to_nuc_C5, cyt)
   GO:0006606
36. reaction36: SMAD2_n [nuc] => SMAD2_c [cyt]
   rate = Function_for_reaction36(S2_export_from_nuc_C5, S2_n, nuc)
   GO:0006611
37. reaction37: SMAD4_c [cyt] => SMAD4_n [nuc]
   rate = Function_for_reaction37(S4_c, S4_import_to_nuc_C5, cyt)
   GO:0006606
38. reaction38: SMAD4_n [nuc] => SMAD4_c [cyt]
   rate = Function_for_reaction38(S4_export_from_nuc_C5, S4_n, nuc)
   GO:0006611
39. reaction39: pSMAD2_c [cyt] => pSMAD2_n [nuc]
   rate = Function_for_reaction39(S2_import_to_nuc_C5, cyt, pS2_c)
   GO:0006606
40. reaction40: pSMAD2_n [nuc] => pSMAD2_c [cyt]
   rate = Function_for_reaction40(S2_export_from_nuc_C5, nuc, pS2_n)
   GO:0006611
41. reaction41: pSMAD2_pSMAD2_SMAD4_c [cyt] => pSMAD2_pSMAD2_SMAD4_n [nuc]
   rate = Function_for_reaction41_2(Trimer_import_to_nuc, cyt, pS2_pS2_S4_c)
   GO:0006606
42. reaction42: pSMAD2_trimer_c [cyt] => pSMAD2_trimer_n [nuc]
   rate = Function_for_reaction42(Trimer_import_to_nuc, cyt, pS2_pS2_pS2_c)
   GO:0006606
43. reaction43: pSMAD2_n [nuc] => SMAD2_n [nuc]
   rate = nuc * k_Dephos_C5 * pS2_n
44. reaction44: pSMAD2_pSMAD2_SMAD4_n [nuc] => pSMAD2_n [nuc] + SMAD2_n [nuc] + SMAD4_n [nuc]
   rate = nuc * Function_for_reaction44(index_trimer_dephos, k_Dephos_C5, pS2_pS2_S4_n)
45. reaction45: (nothing) => SMAD2_c [cyt]
   rate = cyt * Function_for_reaction45(S2_export_from_nuc_C5, S2_import_to_nuc_C5, S2_total_C5, kdeg_S2)
46. reaction46: (nothing) => SMAD4_c [cyt]
   rate = cyt * Function_for_reaction46(S4_export_from_nuc_C5, S4_import_to_nuc_C5, S4_total_C5, kdeg_S4)
47. reaction47: (nothing) => TGFb_TGFR1_surface [cyt]
   rate = cyt * Function_for_reaction47(R1_total_C5, index_k_out_1_relative_speed_C5, k_in_R1_C5, kdeg_R1)
48. reaction48: (nothing) => TGFb_TGFR2_surface [cyt]
   rate = cyt * Function_for_reaction48(R2_total_C5, index_k_out_2_relative_speed_C5, k_in_R2_C5, kdeg_R2)
49. reaction51: (nothing) => SMAD7_mRNA1 [nuc]
   modifier: pSMAD2_pSMAD2_SMAD4_n [nuc] (raises the rate)
   rate = nuc * Function_for_reaction51(K_mran, S7KD, hill_fact1, k_induced_S7_production_C5, mRNA_prod_C5, pS2_pS2_S4_n)
   GO:0009299
50. reaction52: SMAD7_mRNA1 [nuc] => SMAD7_mRNA [cyt]
   rate = Function_for_reaction52_3(Smad7mRNA1, export_cytoplasm, nuc)
   GO:0006397
51. reaction53: (nothing) => SMAD7 [cyt]
   modifier: SMAD7_mRNA [cyt] (raises the rate)
   rate = cyt * Function_for_reaction53(Smad7mRNA, k_S7_protein_C5)
   GO:0009299
52. reaction54: SMAD2_c [cyt] => (nothing)
   rate = cyt * kdeg_S2 * S2_c
53. reaction55: SMAD2_n [nuc] => (nothing)
   rate = nuc * kdeg_S2 * S2_n
54. reaction56: pSMAD2_n [nuc] => (nothing)
   rate = nuc * kdeg_S2 * pS2_n
55. reaction57: pSMAD2_c [cyt] => (nothing)
   rate = cyt * kdeg_S2 * pS2_c
56. reaction58: SMAD4_c [cyt] => (nothing)
   rate = cyt * kdeg_S4 * S4_c
57. reaction59: SMAD4_n [nuc] => (nothing)
   rate = nuc * kdeg_S4 * S4_n
58. reaction60: pSMAD2_pSMAD2_SMAD4_c [cyt] => pSMAD2_c [cyt] + SMAD4_c [cyt]
   rate = cyt * kdeg_S2 * pS2_pS2_S4_c
59. reaction61: pSMAD2_pSMAD2_SMAD4_c [cyt] => 2 pSMAD2_c [cyt]
   rate = cyt * kdeg_S4 * pS2_pS2_S4_c
60. reaction62: pSMAD2_trimer_c [cyt] => 2 pSMAD2_c [cyt]
   rate = cyt * kdeg_S2 * pS2_pS2_pS2_c
61. reaction63: pSMAD2_pSMAD2_SMAD4_n [nuc] => pSMAD2_n [nuc] + SMAD4_n [nuc]
   rate = nuc * kdeg_S2 * pS2_pS2_S4_n
62. reaction64: pSMAD2_pSMAD2_SMAD4_n [nuc] => 2 pSMAD2_n [nuc]
   rate = nuc * kdeg_S4 * pS2_pS2_S4_n
63. reaction65: pSMAD2_trimer_n [nuc] => 2 pSMAD2_n [nuc]
   rate = nuc * kdeg_S2 * pS2_pS2_pS2_n
64. reaction66: SMAD7_mRNA1 [nuc] => (nothing)
   rate = nuc * kmRNA1deg_S7 * Smad7mRNA1
65. reaction67: SMAD7_mRNA [cyt] => (nothing)
   rate = cyt * kmRNAdeg_S7 * Smad7mRNA
66. reaction68: SMAD7 [cyt] => (nothing)
   rate = cyt * kdeg_S7 * S7

Rules and equations
- NUC_CYT_SMAD2 = (2 * pS2_pS2_S4_n + pS2_n + S2_n + 3 * pS2_pS2_pS2_n) / (2 * pS2_pS2_S4_c + pS2_c + S2_c + 3 * pS2_pS2_pS2_c)

Functions
- Function_for_reaction16(Inactive_Rec, index_induced_ligand_deg, kin_deg_Ligand) = Inactive_Rec * index_induced_ligand_deg * kin_deg_Ligand
- Function_for_reaction1(TGFb, TGFb_R2_surface, k_medium, kf_R2_activation) = TGFb * TGFb_R2_surface * kf_R2_activation / k_medium
- Function_for_reaction31_2(index_kf_homotrimer, kf_trimmer, pS2_c) = index_kf_homotrimer * kf_trimmer * pS2_c^3
- Function_for_reaction32_3(index_kb_homotrimer, kb_trimmer, pS2_pS2_pS2_c) = index_kb_homotrimer * kb_trimmer * pS2_pS2_pS2_c
- Function_for_reaction21(TGFb_R2_endo, index_k_out_2_relative_speed_C5, k_in_R2_C5) = TGFb_R2_endo * index_k_out_2_relative_speed_C5 * k_in_R2_C5
- Function_for_reaction45(S2_export_from_nuc_C5, S2_import_to_nuc_C5, S2_total_C5, kdeg_S2) = S2_total_C5 * (S2_import_to_nuc_C5 * kdeg_S2 + S2_export_from_nuc_C5 * kdeg_S2 + kdeg_S2^2) / (2 * S2_import_to_nuc_C5 + S2_export_from_nuc_C5 + kdeg_S2)
- Function_for_reaction37(S4_c, S4_import_to_nuc_C5, cyt) = cyt * S4_c * S4_import_to_nuc_C5
- Function_for_reaction53(Smad7mRNA, k_S7_protein_C5) = Smad7mRNA * k_S7_protein_C5
- Function_for_reaction15(Inactive_Rec, index_seq_kb, kf_Seq_S7_Rec) = Inactive_Rec * index_seq_kb * kf_Seq_S7_Rec
- Function_for_reaction41_2(Trimer_import_to_nuc, cyt, pS2_pS2_S4_c) = cyt * Trimer_import_to_nuc * pS2_pS2_S4_c
- Function_for_reaction42(Trimer_import_to_nuc, cyt, pS2_pS2_pS2_c) = cyt * Trimer_import_to_nuc * pS2_pS2_pS2_c
- Function_for_reaction33_2(index_kf_homotrimer, kf_trimmer, pS2_n) = index_kf_homotrimer * kf_trimmer * pS2_n^3
- Function_for_reaction20(TGFb_R1_endo, index_k_out_1_relative_speed_C5, k_in_R1_C5) = TGFb_R1_endo * index_k_out_1_relative_speed_C5 * k_in_R1_C5
- Function_for_reaction39(S2_import_to_nuc_C5, cyt, pS2_c) = cyt * S2_import_to_nuc_C5 * pS2_c
- Function_for_reaction48(R2_total_C5, index_k_out_2_relative_speed_C5, k_in_R2_C5, kdeg_R2) = R2_total_C5 * k_in_R2_C5 * kdeg_R2^2 / (k_in_R2_C5 * kdeg_R2 + kdeg_R2^2 + index_k_out_2_relative_speed_C5 * k_in_R2_C5 * kdeg_R2)
- Function_for_reaction38(S4_export_from_nuc_C5, S4_n, nuc) = nuc * S4_n * S4_export_from_nuc_C5
- Function_for_reaction44(index_trimer_dephos, k_Dephos_C5, pS2_pS2_S4_n) = index_trimer_dephos * k_Dephos_C5 * pS2_pS2_S4_n
- Function_for_reaction35(S2_c, S2_import_to_nuc_C5, cyt) = cyt * S2_c * S2_import_to_nuc_C5
- Function_for_reaction51(K_mran, S7KD, hill_fact1, k_induced_S7_production_C5, mRNA_prod_C5, pS2_pS2_S4_n) = S7KD * (mRNA_prod_C5 + k_induced_S7_production_C5 * pS2_pS2_S4_n^hill_fact1 / (K_mran^hill_fact1 + pS2_pS2_S4_n^hill_fact1))
- Function_for_reaction22(Active_Rec, index_active_Rec_internalize_C5, k_in_R1_C5) = Active_Rec * index_active_Rec_internalize_C5 * k_in_R1_C5
- Function_for_reaction47(R1_total_C5, index_k_out_1_relative_speed_C5, k_in_R1_C5, kdeg_R1) = R1_total_C5 * k_in_R1_C5 * kdeg_R1^2 / (k_in_R1_C5 * kdeg_R1 + kdeg_R1^2 + index_k_out_1_relative_speed_C5 * k_in_R1_C5 * kdeg_R1)
- Function_for_reaction36(S2_export_from_nuc_C5, S2_n, nuc) = nuc * S2_n * S2_export_from_nuc_C5
- Function_for_reaction52_3(Smad7mRNA1, export_cytoplasm, nuc) = nuc * Smad7mRNA1 * export_cytoplasm
- Function_for_reaction46(S4_export_from_nuc_C5, S4_import_to_nuc_C5, S4_total_C5, kdeg_S4) = S4_total_C5 * (S4_import_to_nuc_C5 * kdeg_S4 + S4_export_from_nuc_C5 * kdeg_S4 + kdeg_S4^2) / (2 * S4_import_to_nuc_C5 + S4_export_from_nuc_C5 + kdeg_S4)
- Function_for_reaction17(Inactive_Rec, index_induced_R2_deg, kdeg_R2) = Inactive_Rec * index_induced_R2_deg * kdeg_R2
- Function_for_reaction5(Active_R2, index_kb_R2, kf_R2_activation) = Active_R2 * index_kb_R2 * kf_R2_activation
- Function_for_reaction4(Active_R2, index_kb_R2, kf_R2_activation) = Active_R2 * index_kb_R2 * kf_R2_activation
- Function_for_reaction3(TGFb, TGFb_R2_surface, kf_R2_activation) = TGFb * TGFb_R2_surface * kf_R2_activation
- Function_for_reaction34_2(index_kb_homotrimer, kb_trimmer, pS2_pS2_pS2_n) = index_kb_homotrimer * kb_trimmer * pS2_pS2_pS2_n
- Function_for_reaction2(TGFb, TGFb_R2_surface, kf_R2_activation) = TGFb * TGFb_R2_surface * kf_R2_activation
- Function_for_reaction8(Active_Rec, index_kb_R1, kf_R1_activation) = Active_Rec * index_kb_R1 * kf_R1_activation
- Function_for_reaction6(Active_R2, index_kb_R2, k_medium, kf_R2_activation) = Active_R2 * index_kb_R2 * kf_R2_activation / k_medium
- Function_for_reaction26(Active_Rec_endo, S2_c, k_phosphorylation) = Active_Rec_endo * S2_c * k_phosphorylation
- Function_for_reaction40(S2_export_from_nuc_C5, nuc, pS2_n) = nuc * S2_export_from_nuc_C5 * pS2_n

Parameters
K_mran = 223.586; R1_total_C5 = 69.7459; R2_total_C5 = 54.3496; S2_export_from_nuc_C5 = 3.73634; S2_import_to_nuc_C5 = 0.4764; S2_total_C5 = 437.999; S4_export_from_nuc_C5 = 0.393125; S4_import_to_nuc_C5 = 0.032818; S4_total_C5 = 314.972; S7KD = 1; Trimer_import_to_nuc = 0.144035; export_cytoplasm = 0.0304373
hill_fact1 = 3.9863; index_active_Rec_internalize_C5 = 0.605233; index_induced_R2_deg = 1.00038; index_induced_ligand_deg = 2.72107; index_k_out_1_relative_speed_C5 = 1.13329; index_k_out_2_relative_speed_C5 = 0.289478; index_kb_R1 = 1.6129; index_kb_R2 = 8.70499; index_kb_homotrimer = 0.0163922; index_kf_homotrimer = 4.48579; index_seq_kb = 0.000865132; index_trimer_dephos = 2.61014
k_Dephos_C5 = 0.195327; k_S7_protein_C5 = 0.109145; k_disso_Active_Rec = 0.0010394; k_in_R1_C5 = 0.122823; k_in_R2_C5 = 0.690293; k_induced_S7_production_C5 = 2.49999; k_medium = 2e+06; k_phosphorylation = 0.070156; kb_trimmer = 1.60773; kdeg_R1 = 0.0586584; kdeg_R2 = 0.00100039; kdeg_S2 = 0.000514084
kdeg_S4 = 0.00480203; kdeg_S7 = 0.00102402; kf_R1_activation = 4.98549; kf_R2_activation = 4.95559; kf_Seq_S7_Rec = 0.882455; kf_trimmer = 4.81425; kin_deg_Ligand = 0.720182; kmRNA1deg_S7 = 0.00523181; kmRNAdeg_S7 = 0.0990158; kout_deg_Ligand_100pM = 0.000361896; mRNA_prod_C5 = 0.00702084

Initial assignments
- TGFb_R1_surface = R1_total_C5 * kdeg_R1 * (kdeg_R1 + index_k_out_1_relative_speed_C5 * k_in_R1_C5) / (k_in_R1_C5 * kdeg_R1 + kdeg_R1^2 + index_k_out_1_relative_speed_C5 * k_in_R1_C5 * kdeg_R1)
- TGFb_R2_surface = R2_total_C5 * kdeg_R2 * (kdeg_R2 + index_k_out_2_relative_speed_C5 * k_in_R2_C5) / (k_in_R2_C5 * kdeg_R2 + kdeg_R2^2 + index_k_out_2_relative_speed_C5 * k_in_R2_C5 * kdeg_R2)
- TGFb_R1_endo = R1_total_C5 * k_in_R1_C5 * kdeg_R1 / (k_in_R1_C5 * kdeg_R1 + kdeg_R1^2 + index_k_out_1_relative_speed_C5 * k_in_R1_C5 * kdeg_R1)
- TGFb_R2_endo = R2_total_C5 * k_in_R2_C5 * kdeg_R2 / (k_in_R2_C5 * kdeg_R2 + kdeg_R2^2 + index_k_out_2_relative_speed_C5 * k_in_R2_C5 * kdeg_R2)
- S2_c = S2_total_C5 * (S2_export_from_nuc_C5 + kdeg_S2) / (2 * S2_import_to_nuc_C5 + S2_export_from_nuc_C5 + kdeg_S2)
- S4_c = S4_total_C5 * (S4_export_from_nuc_C5 + kdeg_S4) / (2 * S4_import_to_nuc_C5 + S4_export_from_nuc_C5 + kdeg_S4)
- Smad7mRNA = export_cytoplasm * mRNA_prod_C5 / (2 * kmRNAdeg_S7 * (export_cytoplasm + kmRNA1deg_S7))
- Smad7mRNA1 = mRNA_prod_C5 / (export_cytoplasm + kmRNA1deg_S7)
- S7 = export_cytoplasm * k_S7_protein_C5 * mRNA_prod_C5 / (2 * kdeg_S7 * kmRNAdeg_S7 * (export_cytoplasm + kmRNA1deg_S7))
- S2_n = 2 * S2_total_C5 * S2_import_to_nuc_C5 / (2 * S2_import_to_nuc_C5 + S2_export_from_nuc_C5 + kdeg_S2)
- S4_n = 2 * S4_total_C5 * S4_import_to_nuc_C5 / (2 * S4_import_to_nuc_C5 + S4_export_from_nuc_C5 + kdeg_S4)